Organism: Homo sapiens

Steps, following the curated links (steps without a link are placed after those that make their inputs):

1. STIM1 activation of CRAC
Sustained calcium signalling in lymphocytes and platelets requires the uptake of extracellular calcium when intracellular stores are depleted. The process whereby intracellular calcium depletion stimulates calcium uptake is often referred to as Store-operated calcium entry (SOCE). Store depletion is sensed by stromal interaction molecule 1 (STIM1), which then translocates to the plasma membrane and associates with 2 dimers of Orai to form a calcium-release activated calcium (CRAC) channel.
Reaction: STIM1 Dimer [endoplasmic reticulum membrane] + 2 ORAI dimer [plasma membrane] -> CRAC channel [plasma membrane]
Where:
  STIM1 Dimer = complex of 2 STIM1
  ORAI dimer = any of ORAI1 dimer, ORAI2 dimer
  ORAI1 dimer = complex of 2 ORAI1
  ORAI2 dimer = complex of 2 ORAI2
  CRAC channel = complex of STIM1 Dimer, 2 ORAI dimer
PMID: 18187424, 17452328, 18952890, 16921385, 23890118, 17703229, 17965774, 18596693, 19249086, 18769136
Follows, from another pathway: STIM1 oligomerizes
Leads to: step 2

2. Calcium influx via CRAC
Activation of Calcium-release-activated (CRAC) channels allows influx of calcium. The Orai component of CRAC is responsible for the selectivity of the channel, while the Stim component is responsible for activation.
Reaction: Ca2+ [extracellular region] -> Ca2+ [cytosol]
Catalyst: CRAC channel [plasma membrane], store-operated calcium channel activity
PMID: 18769136
Leads on, in another pathway, to: Calcineurin binds NFATC1,2,3; Protein Kinase C beta (PKC-beta, PRKCB) is activated; Calcium binds calmodulin

3. Cation influx mediated by TRPC3/6/7
TRP channels are non-selectively permeable to cations, allowing enty into the cell via concentration gradients. All mammalian TRPCs require PLC for activation.
Reaction: Cations [extracellular region] -> Cations [cytosol]
Catalyst: DAG-activated TRPC3/6/7 [plasma membrane], monoatomic cation channel activity
Where:
  Cations = any of Ca2+, Mg2+, Na+
  DAG-activated TRPC3/6/7 = complex of DAG, TRPC3/6/7
  DAG = 1,2-diacyl-sn-glycerol
  TRPC3/6/7 = any of TRPC3(1-848), TRPC7, TRPC6
PMID: 11805119, 17579562, 9930701, 8646775
Follows, from another pathway: DAG activation of TRPC channels
Leads on, in another pathway, to: Activation of conventional Protein Kinase C

4. Transport of Ca++ from platelet dense tubular system to cytoplasm
The IP3 receptor (IP3R) is an intracellular calcium release channel that mobilizes Ca2+ from internal stores in the ER to the cytoplasm. Though its activity is stimulated by IP3, the principal activator of the IP3R is Ca2+. This process of calcium-induced calcium release is central to the mechanism of Ca2+ signalling. The effect of cytosolic Ca2+ on IP3R is complex: it can be both stimulatory and inhibitory and can the effect varies between IP3R isoforms. In general, the IP3Rs have a bell-shaped Ca2+ dependence when treated with low concentrations of IP3; low concentrations of Ca2+ (100–300 nM) are stimulatory but above 300 nM, Ca2+ becomes inhibitory and switches the channel off. The stimulatory effect of IP3 is to relieve Ca2+ inhibition of the channel, enabling Ca2+ activation sites to gate it.
Functionally the IP3 receptor is believed to be tetrameric, with results indicating that the tetramer is composed of 2 pairs of protein isoforms.
Reaction: Ca2+ [platelet dense tubular network lumen] -> Ca2+ [cytosol]
Catalyst: IP3R tetramer:I(1,4,5)P3:4xCa2+ [platelet dense tubular network membrane], calcium channel activity
Where:
  IP3R tetramer:I(1,4,5)P3:4xCa2+ = complex of 4 Ca2+, IP3R tetramer, 4 I(1,4,5)P3
  IP3R tetramer = complex of 4 IP3R subunits
  IP3R subunits = any of ITPR2, ITPR3, ITPR1
  I(1,4,5)P3 = 1D-myo-inositol 1,4,5-trisphosphate(6-)
PMID: 1693919, 11413485, 17429043
Follows, from another pathway: Binding of IP3 to IP3 receptor
Leads on, in another pathway, to: Activation of conventional Protein Kinase C; Calcium and Diacylglycerol activate CalDAG-GEFs (RasGRPs); Calcium binds calmodulin

5. P2X1-mediated entry of Ca++ from plasma
The P2X1 receptor is a rapidly-desensitized ATP-gated cation channel with relatively high calcium permeability. It has highest expression in smooth muscle and platelets. P2X1 receptor activation cannot induce platelet aggregation but does contribute to aggregation seen in response to collagen (Oury et al. 2001; Hechler et al. 2003). The role of P2X1 is more significant under flow conditions characterized by high shear stress (Hechler et al. 2003; Oury et al. 2004). P2X1 knockout mice havereduced incidence of thrombosis of mesenteric arterioles triggered by laser-induced vessel wall injury and are resistant to the acute systemic thromboembolism induced by infusion of a mixture of collagen and adrenaline (Hechler et al. 2003). Conversely, increased systemic thrombosis has been reported in mice overexpressing the human P2X1 receptor (Oury et al. 2003). P2X1 binding to ATP mediates synaptic transmission between neurons and from neurons to smooth muscle, controlling sympathetic vasoconstriction in small arteries, arterioles and vas deferens.
Reaction: Ca2+ [extracellular region] -> Ca2+ [cytosol]
Catalyst: P2X purinoreceptors:ATP [plasma membrane], calcium channel activity
Where:
  P2X purinoreceptors:ATP = complex of ATP, P2RX receptors
  P2RX receptors = any of P2RX1, P2RX2, P2RX3, P2RX4, P2RX5, P2RX6, P2RX7
PMID: 19118095, 16368572, 15087444, 12913094, 2457808, 9565569, 12521992, 11816716
Follows, from another pathway: Binding of ATP to P2X receptors
Leads on, in another pathway, to: Activation of conventional Protein Kinase C

Participating genes (16): ITPR1, ITPR2, ITPR3, ORAI1, ORAI2, P2RX1, P2RX2, P2RX3, P2RX4, P2RX5, P2RX6, P2RX7, STIM1, TRPC3, TRPC6, TRPC7

Name of the pathway: Elevation of cytosolic Ca2+ levels
Reactome R-HSA-139853

Parent pathway: Platelet calcium homeostasis

Activation of non- excitable cells involves the agonist-induced elevation of cytosolic Ca2+, an essential process for platelet activation. It occurs through Ca2+ release from intracellular stores and Ca2+ entry through the plasma membrane. Ca2+ store release involves phospholipase C (PLC)-mediated production of inositol-1,4,5-trisphosphate (IP3), which in turn stimulates IP3 receptor channels to release Ca2+ from intracellular stores. This is followed by Ca2+ entry into the cell through plasma membrane calcium channels, a process referred to as store-operated calcium entry (SOCE). Stromal interaction molecule 1 (STIM1), a Ca2+ sensor molecule in intracellular stores, and the four transmembrane channel protein Orai1 are the key players in platelet SOCE. Other major Ca2+ entry mechanisms are mediated by the direct receptor-operated calcium (ROC) channel, P2X1 and transient receptor potential channels (TRPCs).
PMID: 19422456, 17703229, 18308196